EC 3.2.1.B28: Pyrococcus furiosus beta-glycosidase (BRENDA) (part 1 of 3)
BRENDA pathways: cellulose degradation; metabolism of disaccharids
KEGG pathways: Galactose metabolism; Starch and sucrose metabolism
MetaCyc pathways: cellulose degradation II (fungi); daidzein conjugates interconversion; daidzin and daidzein degradation; genistein conjugates interconversion; lactose degradation III; rutin degradation (plants)

Kaper, T.; Lebbink, J.H.G.; Pouwels, J.; Kopp, J.; Schulz, G.E.; van der Oost, J.; de Vos, W.M. Comparative structural analysis and substrate specificity engineering of the hyperthermostable beta-glucosidase CelB from Pyrococcus furiosus (2000), Biochemistry, 39, 4963-4970.
Organisms: Pyrococcus furiosus
Protein: celB (Q51723)
Substrates and products: 2-nitrophenyl beta-D-galactopyranoside + H2O -> 2-nitrophenol + D-galactopyranoside; 2-nitrophenyl beta-D-galactopyranoside-6-phosphate + H2O -> 2-nitrophenol + D-galactopyranoside-6-phosphate; 2-nitrophenyl beta-D-glucopyranoside + H2O -> 2-nitrophenol + D-glucopyranoside
KM: 0.28 mM for 2-nitrophenyl beta-D-glucopyranoside (wild-type, pH 5.0, 90°C); 0.51 mM for 2-nitrophenyl beta-D-glucopyranoside (mutant M424K, pH 5.0, 90°C); 0.57 mM for 2-nitrophenyl beta-D-glucopyranoside (mutant F426Y, pH 5.0, 90°C); 0.89 mM for 2-nitrophenyl beta-D-galactopyranoside (mutant F426Y, pH 5.0, 90°C); 2.3 mM for 2-nitrophenyl beta-D-galactopyranoside (wild-type, pH 5.0, 90°C); 4.8 mM for 2-nitrophenyl beta-D-galactopyranoside (mutant M424K, pH 5.0, 90°C); 16 mM for 2-nitrophenyl beta-D-galactopyranoside-6-phosphate (mutant E417S/M424K/F426Y, pH 5.0, 90°C); 22 mM for 2-nitrophenyl beta-D-galactopyranoside-6-phosphate (mutant E417S, pH 5.0, 90°C); 29 mM for 2-nitrophenyl beta-D-glucopyranoside (mutant E417S, pH 5.0, 90°C); 31 mM for 2-nitrophenyl beta-D-galactopyranoside-6-phosphate (wild-type, pH 5.0, 90°C); 38 mM for 2-nitrophenyl beta-D-galactopyranoside-6-phosphate (mutant F426Y, pH 5.0, 90°C); 40 mM for 2-nitrophenyl beta-D-galactopyranoside (mutant E417S/M424K/F426Y, pH 5.0, 90°C); 42 mM for 2-nitrophenyl beta-D-galactopyranoside (mutant E417S, pH 5.0, 90°C); 59 mM for 2-nitrophenyl beta-D-glucopyranoside (mutant E417S/M424K/F426Y, pH 5.0, 90°C)
kcat: 20-50 s-1 for 2-nitrophenyl beta-D-galactopyranoside (wild-type, pH 5.0, 90°C); 26 s-1 for 2-nitrophenyl beta-D-galactopyranoside-6-phosphate (mutant F426Y, pH 5.0, 90°C); 49 s-1 for 2-nitrophenyl beta-D-galactopyranoside-6-phosphate (wild-type, pH 5.0, 90°C); 69 s-1 for 2-nitrophenyl beta-D-galactopyranoside-6-phosphate (mutant E417S/M424K/F426Y, pH 5.0, 90°C); 171 s-1 for 2-nitrophenyl beta-D-galactopyranoside-6-phosphate (mutant E417S, pH 5.0, 90°C); 175 s-1 for 2-nitrophenyl beta-D-galactopyranoside (mutant E417S/M424K/F426Y, pH 5.0, 90°C); 772 s-1 for 2-nitrophenyl beta-D-glucopyranoside (mutant M424K, pH 5.0, 90°C); 777 s-1 for 2-nitrophenyl beta-D-glucopyranoside (mutant E417S/M424K/F426Y, pH 5.0, 90°C); 840 s-1 for 2-nitrophenyl beta-D-glucopyranoside (mutant F426Y, pH 5.0, 90°C); 860 s-1 for 2-nitrophenyl beta-D-glucopyranoside (wild-type, pH 5.0, 90°C); 892 s-1 for 2-nitrophenyl beta-D-galactopyranoside (mutant F426Y, pH 5.0, 90°C); 1060 s-1 for 2-nitrophenyl beta-D-galactopyranoside (mutant E417S, pH 5.0, 90°C); 1880 s-1 for 2-nitrophenyl beta-D-galactopyranoside (mutant M424K, pH 5.0, 90°C); 3300 s-1 for 2-nitrophenyl beta-D-glucopyranoside (mutant E417S, pH 5.0, 90°C)
kcat/KM: 0.7 mM-1 s-1 for 2-nitrophenyl beta-D-galactopyranoside-6-phosphate (mutant F426Y, pH 5.0, 90°C); 1.6 mM-1 s-1 for 2-nitrophenyl beta-D-galactopyranoside-6-phosphate (wild-type, pH 5.0, 90°C); 4.2 mM-1 s-1 for 2-nitrophenyl beta-D-galactopyranoside-6-phosphate (mutant E417S/M424K/F426Y, pH 5.0, 90°C); 4.4 mM-1 s-1 for 2-nitrophenyl beta-D-galactopyranoside (mutant E417S/M424K/F426Y, pH 5.0, 90°C); 7.7 mM-1 s-1 for 2-nitrophenyl beta-D-galactopyranoside-6-phosphate (mutant E417S, pH 5.0, 90°C); 13 mM-1 s-1 for 2-nitrophenyl beta-D-glucopyranoside (mutant E417S/M424K/F426Y, pH 5.0, 90°C); 25.3 mM-1 s-1 for 2-nitrophenyl beta-D-galactopyranoside (mutant E417S, pH 5.0, 90°C); 113 mM-1 s-1 for 2-nitrophenyl beta-D-glucopyranoside (mutant E417S, pH 5.0, 90°C); 396 mM-1 s-1 for 2-nitrophenyl beta-D-galactopyranoside (mutant M424K, pH 5.0, 90°C); 899 mM-1 s-1 for 2-nitrophenyl beta-D-galactopyranoside (wild-type, pH 5.0, 90°C); 1000 mM-1 s-1 for 2-nitrophenyl beta-D-galactopyranoside (mutant F426Y, pH 5.0, 90°C); 1484 mM-1 s-1 for 2-nitrophenyl beta-D-glucopyranoside (mutant F426Y, pH 5.0, 90°C); 1510 mM-1 s-1 for 2-nitrophenyl beta-D-glucopyranoside (mutant M424K, pH 5.0, 90°C); 4048 mM-1 s-1 for 2-nitrophenyl beta-D-glucopyranoside (wild-type, pH 5.0, 90°C)
Variants: E417S (mutation in phosphate binding site, 5fold increase of the efficiency of hydrolyzing o-nitrophenol-beta-D-galactopyranoside-6-phosphate. Activity on nonphosphorylated sugars is largely reduced); E417S/M424K/F426Y (mutations in phosphate binding site, 3fold increase of the efficiency of hydrolyzing 2-nitrophenyl beta-D-galactopyranoside-6-phosphate. Activity on nonphosphorylated sugars is largely reduced); F426Y (mutation in phosphate binding site, results in an increased affinity for galactosides. Activity on nonphosphorylated sugars is largely reduced); M424K (mutation in phosphate binding site, shifting pH optimum from 5.0 to 6.0. Activity on nonphosphorylated sugars is largely reduced)
pH optimum: 4 (wild-type, substrate 2-nitrophenyl beta-D-galactopyranoside-6-phosphate); 5 (mutant E417S/M424K/F426Y, substrates 2-nitrophenyl beta-D-glucopyranoside, 2-nitrophenyl beta-D-galactopyranoside); 5 (wild-type, substrates 2-nitrophenyl beta-D-glucopyranoside, 2-nitrophenyl beta-D-galactopyranoside); 6 (mutant E417S/M424K/F426Y, substrate 2-nitrophenyl beta-D-galactopyranoside-6-phosphate)
Crystal structure: 3.3 A resolution structural model. CelB shows a homo-tetramer configuration, with subunits having a typical (betaalpha)8-barrel fold

Kaper, T.; van Heusden, H.H.; van Loo, B.; Vasella, A.; van der Oost, J.; de Vos, W.M. Substrate specificity engineering of beta-mannosidase and beta-glucosidase from Pyrococcus by exchange of unique active site residues (2002), Biochemistry, 41, 4147-4155.
Organisms: Pyrococcus furiosus
Protein: celB (Q51723)
Substrates and products: 4-nitrophenyl beta-D-galactopyranoside + H2O -> 4-nitrophenol + beta-D-galactose (catalytic efficiency (kcat/Km) for 4-nitrophenyl beta-D-galactopyranoside is 7.6% compared to catalytic catalytic efficiency (kcat/Km) for 4-nitrophenyl beta-D-glucopyranoside); 4-nitrophenyl beta-D-glucopyranoside + H2O -> 4-nitrophenol + beta-D-glucose; 4-nitrophenyl beta-D-mannopyranoside + H2O -> 4-nitrophenol + beta-D-mannose (catalytic efficiency (kcat/Km) for 4-nitrophenyl beta-D-mannopyranoside is 0.7% compared to catalytic catalytic efficiency (kcat/Km) for 4-nitrophenyl beta-D-glucopyranoside)
Inhibitors (-): (5R,6R,7S,8S)-5-(hydroxymethyl)-2-phenyl-5,6,7,8-tetrahydroimidazol[1,2-a]pyridine-6,7,8-triol
Ki: 0.0000065 mM for (5R,6R,7S,8S)-5-(hydroxymethyl)-2-phenyl-5,6,7,8-tetrahydroimidazol[1,2-a]pyridine-6,7,8-triol (pH 5.0, 90°C, wild-type enzyme); 0.000097 mM for (5R,6R,7S,8S)-5-(hydroxymethyl)-2-phenyl-5,6,7,8-tetrahydroimidazol[1,2-a]pyridine-6,7,8-triol (pH 5.0, 90°C, mutant enzyme R77Q); 0.0027 mM for (5R,6R,7S,8S)-5-(hydroxymethyl)-2-phenyl-5,6,7,8-tetrahydroimidazol[1,2-a]pyridine-6,7,8-triol (pH 5.0, 90°C, mutant enzyme R77Q/N206D); 0.0098 mM for (5R,6R,7S,8S)-5-(hydroxymethyl)-2-phenyl-5,6,7,8-tetrahydroimidazol[1,2-a]pyridine-6,7,8-triol (pH 5.0, 90°C, mutant enzyme N206D)
KM: mutants enzymes R77Q and R77Q/N206D show a biphasic behavior for the hydrolysis of 4-nitrophenyl beta-D-mannopyranoside with separate kinetic parameters above and below 1 mM 4-nitrophenyl beta-D-mannopyranoside; 0.1 mM for 4-nitrophenyl beta-D-mannopyranoside (pH 5.0, 90°C, mutant enzyme R77Q/N206D, below 1 mM 4-nitrophenyl beta-D-mannopyranoside. The mutant enzyme shows a biphasic behavior for the hydrolysis of 4-nitrophenyl beta-D-mannopyranoside with separate kinetic parameters above and below 1 mM 4-nitrophenyl beta-D-mannopyranoside); 0.15 mM for 4-nitrophenyl beta-D-mannopyranoside (pH 5.0, 90°C, mutant enzyme R77Q, below 1 mM 4-nitrophenyl beta-D-mannopyranoside. The mutant enzyme shows a biphasic behavior for the hydrolysis of 4-nitrophenyl beta-D-mannopyranoside with separate kinetic parameters above and below 1 mM 4-nitrophenyl beta-D-mannopyranoside); 0.19 mM for 4-nitrophenyl beta-D-glucopyranoside (pH 5.0, 90°C, wild-type enzyme); 0.63 mM for 4-nitrophenyl beta-D-mannopyranoside (pH 5.0, 90°C, mutant enzyme N206D); 0.64 mM for 4-nitrophenyl beta-D-mannopyranoside (pH 5.0, 90°C, mutant enzyme R77Q, above 1 mM 4-nitrophenyl beta-D-mannopyranoside. The mutant enzyme shows a biphasic behavior for the hydrolysis of 4-nitrophenyl beta-D-mannopyranoside with separate kinetic parameters above and below 1 mM 4-nitrophenyl beta-D-mannopyranoside); 1.3 mM for 4-nitrophenyl beta-D-mannopyranoside (pH 5.0, 90°C, wild-type enzyme); 1.5 mM for 4-nitrophenyl beta-D-mannopyranoside (pH 5.0, 90°C, mutant enzyme R77Q/N206D, above 1 mM 4-nitrophenyl beta-D-mannopyranoside. The mutant enzyme shows a biphasic behavior for the hydrolysis of 4-nitrophenyl beta-D-mannopyranoside with separate kinetic parameters above and below 1 mM 4-nitrophenyl beta-D-mannopyranoside); 4.6 mM for 4-nitrophenyl beta-D-glucopyranoside (pH 5.0, 90°C, mutant enzyme N206D); 5 mM for 4-nitrophenyl beta-D-galactopyranoside (pH 5.0, 90°C, wild-type enzyme); 13.8 mM for 4-nitrophenyl beta-D-glucopyranoside (pH 5.0, 90°C, mutant enzyme R77Q); 13.9 mM for 4-nitrophenyl beta-D-glucopyranoside (pH 5.0, 90°C, mutant enzyme R77Q/N206D); 15.7 mM for 4-nitrophenyl beta-D-galactopyranoside (pH 5.0, 90°C, mutant enzyme N206D); 21.7 mM for 4-nitrophenyl beta-D-galactopyranoside (pH 5.0, 90°C, mutant enzyme R77Q); 22 mM for 4-nitrophenyl beta-D-galactopyranoside (pH 5.0, 90°C, mutant enzyme R77Q/N206D)
kcat: mutants enzymes R77Q and R77Q/N206D show a biphasic behavior for the hydrolysis of 4-nitrophenyl beta-D-mannopyranoside with separate kinetic parameters above and below 1 mM 4-nitrophenyl beta-D-mannopyranoside; 0.85 s-1 for 4-nitrophenyl beta-D-mannopyranoside (pH 5.0, 90°C, mutant enzyme R77Q, below 1 mM 4-nitrophenyl beta-D-mannopyranoside. The mutant enzyme shows a biphasic behavior for the hydrolysis of 4-nitrophenyl beta-D-mannopyranoside with separate kinetic parameters above and below 1 mM 4-nitrophenyl beta-D-mannopyranoside); 1.02 s-1 for 4-nitrophenyl beta-D-mannopyranoside (pH 5.0, 90°C, mutant enzyme R77Q/N206D, below 1 mM 4-nitrophenyl beta-D-mannopyranoside. The mutant enzyme shows a biphasic behavior for the hydrolysis of 4-nitrophenyl beta-D-mannopyranoside with separate kinetic parameters above and below 1 mM 4-nitrophenyl beta-D-mannopyranoside); 1.22 s-1 for 4-nitrophenyl beta-D-mannopyranoside (pH 5.0, 90°C, mutant enzyme R77Q, above 1 mM 4-nitrophenyl beta-D-mannopyranoside. The mutant enzyme shows a biphasic behavior for the hydrolysis of 4-nitrophenyl beta-D-mannopyranoside with separate kinetic parameters above and below 1 mM 4-nitrophenyl beta-D-mannopyranoside); 1.9 s-1 for 4-nitrophenyl beta-D-mannopyranoside (pH 5.0, 90°C, mutant enzyme R77Q/N206D, above 1 mM 4-nitrophenyl beta-D-mannopyranoside. The mutant enzyme shows a biphasic behavior for the hydrolysis of 4-nitrophenyl beta-D-mannopyranoside with separate kinetic parameters above and below 1 mM 4-nitrophenyl beta-D-mannopyranoside); 1.97 s-1 for 4-nitrophenyl beta-D-mannopyranoside (pH 5.0, 90°C, mutant enzyme N206D); 29.2 s-1 for 4-nitrophenyl beta-D-galactopyranoside (pH 5.0, 90°C, mutant enzyme R77Q/N206D); 65.9 s-1 for 4-nitrophenyl beta-D-mannopyranoside (pH 5.0, 90°C, wild-type enzyme); 69.2 s-1 for 4-nitrophenyl beta-D-galactopyranoside (pH 5.0, 90°C, mutant enzyme R77Q); 116 s-1 for 4-nitrophenyl beta-D-glucopyranoside (pH 5.0, 90°C, mutant enzyme N206D); 172 s-1 for 4-nitrophenyl beta-D-glucopyranoside (pH 5.0, 90°C, mutant enzyme R77Q/N206D); 180 s-1 for 4-nitrophenyl beta-D-galactopyranoside (pH 5.0, 90°C, mutant enzyme N206D); 207 s-1 for 4-nitrophenyl beta-D-glucopyranoside (pH 5.0, 90°C, mutant enzyme R77Q); 1140 s-1 for 4-nitrophenyl beta-D-glucopyranoside (pH 5.0, 90°C, wild-type enzyme); 2827 s-1 for 4-nitrophenyl beta-D-galactopyranoside (pH 5.0, 90°C, wild-type enzyme)
kcat/KM: mutants enzymes R77Q and R77Q/N206D show a biphasic behavior for the hydrolysis of 4-nitrophenyl beta-D-mannopyranoside with separate kinetic parameters above and below 1 mM 4-nitrophenyl beta-D-mannopyranoside; 1.3 mM-1 s-1 for 4-nitrophenyl beta-D-galactopyranoside (pH 5.0, 90°C, mutant enzyme R77Q/N206D); 1.3 mM-1 s-1 for 4-nitrophenyl beta-D-mannopyranoside (pH 5.0, 90°C, mutant enzyme R77Q/N206D, above 1 mM 4-nitrophenyl beta-D-mannopyranoside. The mutant enzyme shows a biphasic behavior for the hydrolysis of 4-nitrophenyl beta-D-mannopyranoside with separate kinetic parameters above and below 1 mM 4-nitrophenyl beta-D-mannopyranoside); 1.9 mM-1 s-1 for 4-nitrophenyl beta-D-mannopyranoside (pH 5.0, 90°C, mutant enzyme R77Q, above 1 mM 4-nitrophenyl beta-D-mannopyranoside. The mutant enzyme shows a biphasic behavior for the hydrolysis of 4-nitrophenyl beta-D-mannopyranoside with separate kinetic parameters above and below 1 mM 4-nitrophenyl beta-D-mannopyranoside); 3.1 mM-1 s-1 for 4-nitrophenyl beta-D-mannopyranoside (pH 5.0, 90°C, mutant enzyme N206D); 3.2 mM-1 s-1 for 4-nitrophenyl beta-D-galactopyranoside (pH 5.0, 90°C, mutant enzyme R77Q); 5.7 mM-1 s-1 for 4-nitrophenyl beta-D-mannopyranoside (pH 5.0, 90°C, mutant enzyme R77Q, below 1 mM 4-nitrophenyl beta-D-mannopyranoside. The mutant enzyme shows a biphasic behavior for the hydrolysis of 4-nitrophenyl beta-D-mannopyranoside with separate kinetic parameters above and below 1 mM 4-nitrophenyl beta-D-mannopyranoside); 10.2 mM-1 s-1 for 4-nitrophenyl beta-D-mannopyranoside (pH 5.0, 90°C, mutant enzyme R77Q/N206D, below 1 mM 4-nitrophenyl beta-D-mannopyranoside. The mutant enzyme shows a biphasic behavior for the hydrolysis of 4-nitrophenyl beta-D-mannopyranoside with separate kinetic parameters above and below 1 mM 4-nitrophenyl beta-D-mannopyranoside); 11.5 mM-1 s-1 for 4-nitrophenyl beta-D-galactopyranoside (pH 5.0, 90°C, mutant enzyme N206D); 12.3 mM-1 s-1 for 4-nitrophenyl beta-D-glucopyranoside (pH 5.0, 90°C, mutant enzyme R77Q/N206D); 14.9 mM-1 s-1 for 4-nitrophenyl beta-D-glucopyranoside (pH 5.0, 90°C, mutant enzyme R77Q); 24.9 mM-1 s-1 for 4-nitrophenyl beta-D-glucopyranoside (pH 5.0, 90°C, mutant enzyme N206D); 49.8 mM-1 s-1 for 4-nitrophenyl beta-D-mannopyranoside (pH 5.0, 90°C, wild-type enzyme); 561 mM-1 s-1 for 4-nitrophenyl beta-D-galactopyranoside (pH 5.0, 90°C, wild-type enzyme); 7337 mM-1 s-1 for 4-nitrophenyl beta-D-glucopyranoside (pH 5.0, 90°C, wild-type enzyme)
Variants: N206N (about 300fold decrease in catalytic efficiency for 4-nitrophenyl-beta-D-glucospyranoside, about 50fold decrease in catalytic efficiency for 4-nitrophenyl-beta-D-galactoside); R77Q (2000fold decrease in catalytic efficiency for 4-nitrophenyl-beta-D-glucospyranoside, 175fold decrease in catalytic efficiency for 4-nitrophenyl-beta-D-galactoside. The mutant enzyme shows a biphasic behavior for the hydrolysis of 4-nitrophenyl beta-D-mannopyranoside with separate kinetic parameters above and below 1 mM 4-nitrophenyl beta-D-mannopyranoside); R77Q/N206D (about 600fold decrease in catalytic efficiency for 4-nitrophenyl-beta-D-glucospyranoside, about 430fold decrease in catalytic efficiency for 4-nitrophenyl-beta-D-galactoside. The mutant enzyme shows a biphasic behavior for the hydrolysis of 4-nitrophenyl beta-D-mannopyranoside with separate kinetic parameters above and below 1 mM 4-nitrophenyl beta-D-mannopyranoside)
Thermal stability: 102 °C (half-life: over 10 h); 106 °C (melting temperature)
Cloning: expression in Escherichia coli
Names used: CelB

B๖hmer, N.; Lutz-Wahl, S.; Fischer, L. Recombinant production of hyperthermostable CelB from Pyrococcus furiosus in Lactobacillus sp. (2012), Appl. Microbiol. Biotechnol., 96, 903-912.
Organisms: Pyrococcus furiosus
Protein: celB (Q51723)
Substrates and products: 4-nitrophenyl beta-D-galactopyranoside + H2O -> 4-nitrophenol + beta-D-galactopyranose
Cloning: expression in in Lactobacillus plantarum NC8 and Lactobacillus casei as hosts. Both lactobacilli harboring the pSIP409-celB vector produce active CelB in batch bioreactor cultivations while the specific CelB activity of the cell free extract is about 44% higher with Lactobacillus plantarum than with Lactobacillus casei using 4-nitrophenyl beta-galactoside as the substrate. A fedbatch bioreactor cultivation of Lactobacillus plantarum NC8 pSIP409-celB results in a specific CelB activity of 2500 nkat 4-nitrophenyl beta-D-galactopyranoside/mg protein after 28 h. A repeated dosage of the inducer (sakacin P inducing peptide) does not increase the enzyme expression further
Names used: CelB

Hansson, T.; Adlercreutz, P. Enhanced transglucosylation/hydrolysis ratio of mutants of Pyrococcus furiosus beta-glucosidase: effects of donor concentration, water content, and temperature on activity and selectivity in hexanol (2001), Biotechnol. Bioeng., 75, 656-665.
Organisms: Pyrococcus furiosus
Protein: celB (Q51723)
Substrates and products: 4-nitrophenyl beta-D-glucoside + H2O -> 4-nitrophenol + beta-D-glucose; the enzyme also shows transglucosylation activity
KM: 21 mM for 4-nitrophenyl beta-D-glucoside (pH 5.0, 95°C, mutant enzyme F426Y); 27 mM for 4-nitrophenyl beta-D-glucoside (pH 5.0, 95°C, mutant enzyme M424K/F426Y); 39 mM for 4-nitrophenyl beta-D-glucoside (pH 5.0, 95°C, mutant enzyme M424K); 49 mM for 4-nitrophenyl beta-D-glucoside (pH 5.0, 95°C, wild-type enzyme)
kcat: 0.8 s-1 for 4-nitrophenyl beta-D-glucoside (pH 5.0, 95°C, mutant enzyme M424K/F426Y); 0.9 s-1 for 4-nitrophenyl beta-D-glucoside (pH 5.0, 95°C, mutant enzyme F426Y); 5 s-1 for 4-nitrophenyl beta-D-glucoside (pH 5.0, 95°C, mutant enzyme M424K); 7.1 s-1 for 4-nitrophenyl beta-D-glucoside (pH 5.0, 95°C, wild-type enzyme)
Variants: F426Y (mutant has lower activity than the wild-type enzyme, but provides a higher ratio of transglucosylation product to hydrolysis products compared to wild-type enzyme, 2.6fold increase. The mutant enzyme has higher selectivity over the wide range of temperatures tested); M424K (mutant has lower activity than the wild-type enzyme, but provides a higher ratio of transglucosylation product to hydrolysis products compared to wild-type enzyme); M424K/F426Y (mutant has lower activity than the wild-type enzyme, but provides a higher ratio of transglucosylation product to hydrolysis products compared to wild-type enzyme)
Subunits: x * 54665, calculated from sequence
Molecular weight: 54665 Da (x * 54665, calculated from sequence)
Temperature optimum: 80 °C (assay at)
Cloning: expression of wild-type enzyme and mutant enzymes in Escherichia coli
Names used: CelB

Lang, M.; Kamrat, T.; Nidetzky, B. Influence of ionic liquid cosolvent on transgalactosylation reactions catalyzed by thermostable beta-glycosylhydrolase CelB from Pyrococcus furiosus (2006), Biotechnol. Bioeng., 95, 1093-1100.
Organisms: Pyrococcus furiosus
Protein: celB (Q51723)
Substrates and products: the transferase activity of the enzyme can be improved significantly by addition of the ionic liquid 1,3-dimethylimidazoliummethylsulfate. The relative enhancement of the selectivity of the enzyme for glycosyl transfer to the acceptor nucleophile compared with water by the cosolvent is strongly dependent on the structure of the acceptor, suggesting that interactions of the acceptor with solvent molecules, water or ionic liquid, make a major contribution to the observed transgalactosylation specificity of the enzyme
Inhibitors (-): 1,3-dimethylimidazolium methylsulfate (the enzyme retains full catalytic efficiency for lactose hydrolysis at 80°C in a 50% (v/v) solution of the ionic liquid 1,3-dimethylimidazoliummethylsulfate in sodium citrate buffer, pH 5.5. It is inactive but not irreversibly denatured at 70% (v/v) ionic liquid)
Names used: CelB

Nam, H.K.; Hong, S.H.; Shin, K.C.; Oh, D.K. Quercetin production from rutin by a thermostable beta-rutinosidase from Pyrococcus furiosus (2012), Biotechnol. Lett., 34, 483-489.
Organisms: Pyrococcus furiosus
Protein: celB (Q51723)
Substrates and products: isoquercitrin + H2O -> quercetin + beta-D-glucose (i.e. quercetin 3-O-beta-D-glucoside); the enzyme shows also beta-rutinosidase activity with rutin (hydrolysis of rutin to quercetin and rutinose); quercitrin + H2O -> quercetin + alpha-L-rhamnose (i.e. quercetin 3-O-alpha-L-rhamnoside)
KM: 0.17 mM for isoquercitrin (pH 5.0, 95°C); 3.095 mM for quercitrin (pH 5.0, 95°C)
kcat: 0.22 s-1 for quercitrin (pH 5.0, 95°C); 53.3 s-1 for isoquercitrin (pH 5.0, 95°C)
Specific activity: 0.23 µmol/min/mg (substrate: quercitrin, pH 5.0, 95°C); 220 µmol/min/mg (substrate: isoquercitrin, pH 5.0, 95°C)
pH optimum: 5
Temperature optimum: 95 °C
Thermal stability: 75 °C (half-life: 1017 h); 80 °C (half-life: 461 h); 85 °C (half-life: 286 h); 90 °C (half-life: 173 h); 95 °C (half-life: 101 h)

Kengen, S.W.; Luesink, E.J.; Stams, A.J.; Zehnder, A.J. Purification and characterization of an extremely thermostable beta-glucosidase from the hyperthermophilic archaeon Pyrococcus furiosus (1993), Eur. J. Biochem., 213, 305-312.
Organisms: Pyrococcus furiosus
Substrates and products: 4-nitrophenyl beta-D-galactopyranoside + H2O -> 4-nitrophenol + beta-D-galactopyranose (hydrolysed at 34% compared to activity with 4-nitrophenyl-beta-D-glucopyranoside); 4-nitrophenyl beta-D-glucopyranoside + H2O -> 4-nitrophenol + D-glucopyranose; 4-nitrophenyl beta-D-xylopyranoside + H2O -> 4-nitrophenol + beta-D-xylopyranose (hydrolysed at 9.2% compared to activity with 4-nitrophenyl-beta-D-glucopyranoside); cellobiose + H2O -> ? (as active as 4-nitrophenyl-beta-D-glucopyranoside)
Metals and ions: divalent metal ions not required; NaCl (optimal concentration: 200 mM)
Inhibitors (-): D-glucose (weak); SDS (0.1%, activity is completely and irreversibly blocked)
Ki: 300 mM for D-glucose (pH 5, 80°C)
KM: 0.15 mM for 4-nitrophenyl beta-D-glucopyranoside (pH 5, 80°C); 20 mM for cellobiose (pH 5, 80°C)
kcat: 454 s-1 for cellobiose (pH 5, 80°C)
Localisation: cytoplasm
Subunits: tetramer (4 * 58000, SDD-PAGE)
Molecular weight: 58000 Da (4 * 58000, SDD-PAGE); 230000 Da (non-denaturing PAGE)
pH optimum: 5
Temperature optimum: 102-105 °C
Temperature range: 80-110 °C (80°C: about 45% of maximal activity, 110°C: about 65% of maximal activity)
pI: 4.4 (isoelectric focusing)
Thermal stability: 100 °C (half-life: 85 h); 110 °C (half-life: 13 h)

Petzelbauer, I.; Reiter, A.; Splechtna, B.; Kosma, P.; Nidetzky, B. Transgalactosylation by thermostable beta-glycosidases from Pyrococcus furiosus and Sulfolobus solfataricus. Binding interactions of nucleophiles with the galactosylated enzyme intermediate make major contributions to the formation of new beta-glycosides (2000), Eur. J. Biochem., 267, 5055-5066.
Organisms: Pyrococcus furiosus
Protein: celB (Q51723)
Substrates and products: 2-nitrophenyl beta-D-galactoside <=> 2-nitrophenol + D-galactose; lactose + H2O <=> D-glucose + D-galactose; methyl beta-D-galactoside <=> methanol + D-galactose; enzyme additionally catalyzes transglycosylation reactions, making new beta(1->3) and beta(1->6) glycosidic bonds by intermolecular as well as intramolecular transfer reactions. The intramolecular galactosyl transfer of CelB yields beta-D-Galp-(1->6)-D-glucose and beta-D-Galp-(1->3)-D-glucose in a molar ratio of about 1 : 2. Galactosyl transfer from CelB to D-glucose occurs with partitioning ratios, kNu /kwater, which are 170 times those for the reactions of the galactosylated enzyme with 2-propanol. Therefore, the binding interactions with nucleophiles contribute chiefly to formation of new beta-glycosides during lactose conversion. Likewise, noncovalent interactions with the glucose leaving group govern the catalytic efficiencies for the hydrolysis of lactose
KM: 5.3 mM for 2-nitrophenyl beta-D-galactoside (release of 2-nitrophenol, pH 7.5, 80°C); 186 mM for lactose (release of D-glucose, pH 7.5, 80°C); 861 mM for methyl beta-D-galactoside (release of methanol, pH 7.5, 80°C)
kcat: 8.3 s-1 for methyl beta-D-galactoside (release of methanol, pH 7.5, 80°C); 3800 s-1 for lactose (release of D-glucose, pH 7.5, 80°C); 10000 s-1 for 2-nitrophenyl beta-D-galactoside (release of 2-nitrophenol, pH 7.5, 80°C)
kcat/KM: 0.01 mM-1 s-1 for methyl beta-D-galactoside (release of methanol, pH 7.5, 80°C); 20.4 mM-1 s-1 for lactose (release of D-glucose, pH 7.5, 80°C); 1900 mM-1 s-1 for 2-nitrophenyl beta-D-galactoside (release of 2-nitrophenol, pH 7.5, 80°C)

Yeom, S.J.; Kim, B.N.; Kim, Y.S.; Oh, D.K. Hydrolysis of isoflavone glycosides by a thermostable beta-glucosidase from Pyrococcus furiosus (2012), J. Agric. Food Chem., 60, 1535-1541.
Organisms: Pyrococcus furiosus
Protein: celB (Q51723)
Substrates and products: 4-nitrophenyl beta-D-glucopyranoside + H2O -> 4-nitrophenol + D-glucopyranose; daidzin + H2O -> beta-D-glucose + daidzein; genistin + H2O -> beta-D-glucose + genistein; glycitin + H2O -> beta-D-glucose + glycitein (i.e. glycitein 7-O-beta-glucoside)
Activators (+): not activated by monovalent or divalent cations
Inhibitors (-): not inhibited by EDTA
KM: 0.33 mM for glycitin (pH 6.0, 95°C); 0.42 mM for daidzin (pH 6.0, 95°C); 0.5 mM for genistin (pH 6.0, 95°C)
kcat: 610 s-1 for glycitin (pH 6.0, 95°C); 1880 s-1 for daidzin (pH 6.0, 95°C); 6050 s-1 for genistin (pH 6.0, 95°C)
Specific activity: 75 µmol/min/mg (substrate: glycitin, pH 6.0, 95°C); 180 µmol/min/mg (substrate: daidzin, pH 6.0, 95°C); 330 µmol/min/mg (substrate: genistin, pH 6.0, 95°C); 912 µmol/min/mg (substrate: 4-nitrophenyl-beta-D-glucopyranoside, pH 6.0, 95°C)
Subunits: tetramer (4 * 56000, SDS-PAGE)
Molecular weight: 56000 Da (4 * 56000, SDS-PAGE)
pH optimum: 6
pH range: 5-7 (pH 5.0: 80% of maximal activity, pH 8.0: about 80% of maximal activity)
Temperature optimum: 95 °C
Temperature range: 75-98 °C (75°C: about 50% of maximal activity, 98°C: about 85% of maximal activity)
Thermal stability: 70 °C (half-life: 1020 h); 75 °C (half-life: 476 h); 80 °C (half-life: 307 h); 85 °C (half-life: 181 h); 90 °C (half-life: 96 h); 95 °C (half-life: 59 h)
Cloning: expression in Escherichia coli

Voorhorst, W.G.; Eggen, R.I.; Luesink, E.J.; de Vos, W.M. Characterization of the celB gene coding for beta-glucosidase from the hyperthermophilic archaeon Pyrococcus furiosus and its expression and site-directed mutation in Escherichia coli (1995), J. Bacteriol., 177, 7105-7111.
Organisms: Pyrococcus furiosus
Protein: celB (Q51723)
Substrates and products: 4-nitrophenyl beta-D-glucopyranoside + H2O -> 4-nitrophenol + D-glucopyranose; 4-nitrophenyl beta-D-glucopyranoside + H2O -> 4-nitrophenol + beta-D-glucose
KM: 0.39 mM for 4-nitrophenyl beta-D-glucopyranoside (90°C, pH not specified in the publication, enzyme from Pyrococcus furiosus); 0.39 mM for 4-nitrophenyl beta-D-glucopyranoside (pH 6.5, temperature not specified in the publication, recombinant enzyme); 0.41 mM for 4-nitrophenyl beta-D-glucopyranoside (90°C, pH not specified in the publication, enzyme expressed in Escherichia coli); 0.41 mM for 4-nitrophenyl beta-D-glucopyranoside (pH 6.5, temperature not specified in the publication, enzyme purified from Pyrococcus furiosus)
Variants: E372D (200-fold reduction in specific activity); E372Q (1000-fold reduction in specific activity)
Subunits: x * 54580, calculated from sequence
Molecular weight: 54580 Da (x * 54580, calculated from sequence)
Thermal stability: 100 °C (30 h, enzyme produced by Escherichia coli retains 80% of its activity, enzyme from Pyrococcus furiosus retains 90% of its activity); 100 °C (30 h, enzyme purified from Pyrococcus furiosus and recombinant enzyme retains 80 to 90% of the initial activity)
Cloning: expression in Escherichia coli; overexpressed in Escherichia coli, resulting in high-level (up to 20% of total protein) production of the enzyme
Names used: CelB

Park, S.H.; Park, K.H.; Oh, B.C.; Alli, I.; Lee, B.H. Expression and characterization of an extremely thermostable beta-glycosidase (mannosidase) from the hyperthermophilic archaeon Pyrococcus furiosus DSM3638 (2011), N. Biotechnol., 28, 639-648.
Organisms: Pyrococcus furiosus
Protein: PF0356 (Q8U3U9)
Substrates and products: 2-nitrophenyl beta-D-galactopyranoside + H2O -> 2-nitrophenol + beta-D-galactopyranose; 4-nitrophenyl beta-D-galactopyranoside + H2O -> 4-nitrophenol + beta-D-galactopyranose (37% of the activity compared to 4-nitrophenyl-beta-D-mannopyranoside); 4-nitrophenyl beta-D-glucopyranoside + H2O -> 4-nitrophenol + D-glucopyranose (114% of the activity compared to 4-nitrophenyl-beta-D-mannopyranoside); 4-nitrophenyl beta-D-mannopyranoside + H2O -> 4-nitrophenol + beta-D-mannopyranose; 4-nitrophenyl beta-D-xylopyranoside + H2O -> 4-nitrophenol + beta-D-xylopyranose (37% of the activity compared to 4-nitrophenyl-beta-D-mannopyranoside); cellobiose + H2O -> 2 beta-D-glucose; lactose + H2O -> D-glucose + D-galactose; mannooligosaccharide + H2O -> ? (hydrolysis of mannose from the reducing end); the enzyme shows transglycosylation and transgalactosylation activities toward cellobiose, lactose and mannooligosaccharides that could produce galactooligosaccharides and maltooligosaccharides. It can not hydrolyze alpha-form substrates and bulk polymers like mannan and starch
KM: 0.04 mM for lactose (pH 5.0, 100°C); 0.07 mM for cellobiose (pH 5.0, 100°C); 0.09 mM for 4-nitrophenyl beta-D-glucopyranoside (pH 5.0, 100°C); 0.09 mM for 4-nitrophenyl beta-D-mannopyranoside (pH 5.0, 100°C); 0.12 mM for 2-nitrophenyl beta-D-galactopyranoside (pH 5.0, 100°C)
kcat: 0.08 s-1 for lactose (pH 5.0, 100°C); 0.16 s-1 for cellobiose (pH 5.0, 100°C); 0.23 s-1 for 2-nitrophenyl beta-D-galactopyranoside (pH 5.0, 100°C); 0.26 s-1 for 4-nitrophenyl beta-D-glucopyranoside (pH 5.0, 100°C); 0.3 s-1 for 4-nitrophenyl beta-D-mannopyranoside (pH 5.0, 100°C)
kcat/KM: 1.82 mM-1 s-1 for lactose (pH 5.0, 100°C); 1.89 mM-1 s-1 for 2-nitrophenyl beta-D-galactopyranoside (pH 5.0, 100°C); 2.28 mM-1 s-1 for cellobiose (pH 5.0, 100°C); 2.9 mM-1 s-1 for 4-nitrophenyl beta-D-glucopyranoside (pH 5.0, 100°C); 3.02 mM-1 s-1 for 4-nitrophenyl beta-D-mannopyranoside (pH 5.0, 100°C)
Subunits: tetramer (4 * 57000, SDS-PAGE); tetramer (4 * 56326, calculated from sequence)
Molecular weight: 56326 Da (4 * 56326, calculated from sequence); 57000 Da (4 * 57000, SDS-PAGE); 230000 Da (non-denaturing PAGE)
pH optimum: 5 (sodium citrate buffer)
pH range: 4.5-6 (pH 4.5: about 85% of maximal activity, pH 6.0: about 60% of maximal activity)
Temperature optimum: 100 °C
Temperature range: 70-110 °C (70°C: about 50% of maximal activity, 110°C: about 45% of maximal activity)
Thermal stability: 85 °C (2 h, stable); 90 °C (half-life: 398 min); 95 °C (half-life: 114 min); 100 °C (1 h, 73% loss of activity); 110 °C (thermal transition midpoint)
Cloning: expression in Escherichia coli
Application: food industry (the hyperthermostable beta-glycosidase may be useful for food and pharmaceutical applications); pharmacology (the hyperthermostable beta-glycosidase may be useful for food and pharmaceutical applications)
Names used: PFTG